MNXR205995: reaction in the MetaNetX namespace

Reaction: EXP 3174 + 2 H(+) + H2O = losartan + O2
Mass and charge balanced.
Compounds:
- EXP 3174 (MNXM1108320; seedM:cpd11224), C22H19ClN6O2, charge -2, SMILES CCCCC1=NC(Cl)=C(C(=O)[O-])N1CC1=CC=C(C2=CC=CC=C2C2=NN=N[N-]2)C=C1
- H(+) (MNXM1; mnx:PROTON), H, charge 1, SMILES [H+]
- H2O (WATER; mnx:WATER), H2O, charge 0, SMILES [H]O[H]
- losartan (MNXM1108372; chebi:6541), C22H23ClN6O, charge 0, SMILES CCCCC1=NC(Cl)=C(CO)N1CC1=CC=C(C2=CC=CC=C2C2=NN=NN2)C=C1
- O2 (MNXM735438; chebi:15379), O2, charge 0, SMILES O=O

The same reaction in each source database:
- VMH LST4EXPhr: O2 + Losartan => Water + h + Losartan-E3174/ losartan-M6
